Mukhopadhyay2013 - T cell receptor proximal signaling reveals emergent ultrasensitivity (BioModels MODEL1604100000)

Mukhopadhyay2013 - T cell receptor proximal signaling reveals emergent ultrasensitivity

This model is described in the article:

Mukhopadhyay H, Cordoba SP, Maini PK, van der Merwe PA, Dushek O.
PLoS Comput. Biol. 2013; 9(3): e1003004

Abstract:

Receptor phosphorylation is thought to be tightly regulated because phosphorylated receptors initiate signaling cascades leading to cellular activation. The T cell antigen receptor (TCR) on the surface of T cells is phosphorylated by the kinase Lck and dephosphorylated by the phosphatase CD45 on multiple immunoreceptor tyrosine-based activation motifs (ITAMs). Intriguingly, Lck sequentially phosphorylates ITAMs and ZAP-70, a cytosolic kinase, binds to phosphorylated ITAMs with differential affinities. The purpose of multiple ITAMs, their sequential phosphorylation, and the differential ZAP-70 affinities are unknown. Here, we use a systems model to show that this signaling architecture produces emergent ultrasensitivity resulting in switch-like responses at the scale of individual TCRs. Importantly, this switch-like response is an emergent property, so that removal of multiple ITAMs, sequential phosphorylation, or differential affinities abolishes the switch. We propose that highly regulated TCR phosphorylation is achieved by an emergent switch-like response and use the systems model to design novel chimeric antigen receptors for therapy.

To the extent possible under law, all copyright and related or neighbouring rights to this encoded model have been dedicated to the public domain worldwide. Please refer to CC0 Public Domain Dedication for more information.
Publication: Systems model of T cell receptor proximal signaling reveals emergent ultrasensitivity. | Mukhopadhyay H, Cordoba SP, Maini PK, van der Merwe PA, Dushek O | PLoS computational biology , 0/ 2013 , Volume 9 , pages: e1003004 , PubMed ID: 23555234 | Sir William Dunn School of Pathology, University of Oxford, Oxford, Oxfordshire, United Kingdom. | Receptor phosphorylation is thought to be tightly regulated because phosphorylated receptors initiate signaling cascades leading to cellular activation. The T cell antigen receptor (TCR) on the surface of T cells is phosphorylated by the kinase Lck and dephosphorylated by the phosphatase CD45 on multiple immunoreceptor tyrosine-based activation motifs (ITAMs). Intriguingly, Lck sequentially phosphorylates ITAMs and ZAP-70, a cytosolic kinase, binds to phosphorylated ITAMs with differential affinities. The purpose of multiple ITAMs, their sequential phosphorylation, and the differential ZAP-70 affinities are unknown. Here, we use a systems model to show that this signaling architecture produces emergent ultrasensitivity resulting in switch-like responses at the scale of individual TCRs. Importantly, this switch-like response is an emergent property, so that removal of multiple ITAMs, sequential phosphorylation, or differential affinities abolishes the switch. We propose that highly regulated TCR phosphorylation is achieved by an emergent switch-like response and use the systems model to design novel chimeric antigen receptors for therapy.

Format: SBML (L2V3)

Annotations: is (1 statement); BioModels Database MODEL1604100000; hasProperty (1 statement); Mathematical Modelling Ontology Ordinary differential equation model